Phospholipid metabolism in Rhodopseudomonas palustris (strain BisB5)

Class: Lipid metabolism

Member: Phosphate acyltransferase, gene plsX (RPD_2685), UniProt Q136S5, EC 2.3.1.274
  a fatty acyl-[ACP] + phosphate = an acyl phosphate + holo-[ACP] [RHEA:42292]
  Location: Cytoplasm
  Evidence for the pathway: by sequence model
Member: Glycerol-3-phosphate acyltransferase, gene plsY (RPD_3030), UniProt Q135I3, EC 2.3.1.275
  an acyl phosphate + sn-glycerol 3-phosphate = a 1-acyl-sn-glycero-3-phosphate + phosphate [RHEA:34075]
  Location: Cell inner membrane; Multi-pass membrane protein
  Function: Catalyzes the transfer of an acyl group from acyl-phosphate (acyl-PO(4)) to glycerol-3-phosphate (G3P) to form lysophosphatidic acid (LPA). This enzyme utilizes acyl-phosphate as fatty acyl donor, but not acyl-CoA or acyl-ACP.
  Evidence for the pathway: by sequence model
